High-throughput cluster 78
Organism: Saccharomyces cerevisiae S288C
Source: YHTP2008, clusters from affinity purification and mass spectrometry

Subunits:
1. BCH1
2. BCH2
3. BUD7
4. CHS5
5. CHS6

Related known complex: Chs5p-Arf1p-binding proteins (ChAPs)